Cohesin Loading onto Chromatin

Organism: Homo sapiens
Source: Reactome R-HSA-2470946

Part of: cell division

In mitotic telophase, as chromosomes decondense, cohesin complex associated with PDS5 (PDS5A and PDS5B) and WAPAL (WAPL) proteins is loaded onto chromatin (Shintomi and Hirano, 2009, Kueng et al. 2006, Gandhi et al. 2006, Chan et al. 2012). Cohesin loading is facilitated by the complex of NIPBL (SCC2) and MAU2 (SCC4) proteins, which constitute an evolutionarily conserved cohesin loading complex. MAU2 depletion in HeLa cells results in 2-3-fold reduction in the amount of cohesin in the chromatin fraction (Watrin et al. 2006). NIPBL mutations are the cause of the Cornelia de Lange syndrome, a dominantly inherited disorder characterized by facial malformations, limb defects, and growth and cognitive retardation (Tonkin et al. 2004). Cornelia de Lange syndrome can also be caused by mutations in cohesin subunits SMC1A (Musio et al. 2006, Borck et al. 2007, Deardorff et al. 2007, Pie et al. 2010) and SMC3 (Deardorff et al. 2007).
PMID: 16682347, 22901742, 17113138, 16604071, 17273969, 20358602, 17112726, 17221863, 19696148, 15146185

Steps in order:

Step 1: Cohesin binds PDS5 and WAPAL
WAPAL (WAPL) and PDS5 proteins (PDS5A and/or PDS5B) are associated with cohesin throughout most of the cell cycle (Kueng et al. 2006, Gandhi et al. 2006). FGF motifs present in the N-terminal region of WAPAL participate in WAPAL binding to PDS5 and cohesin subunits RAD21, STAG1 (SA1) and STAG2 (SA2) (Shintomi and Hirano 2009).
Inputs: PDS5 + Cohesin Complex + FOE (WAPL)
Outputs: Cohesin:PDS5:WAPAL
Location: nucleoplasm
Where:
  PDS5 = any of PDS5A, PDS5B
  Cohesin Complex = complex of SMC1A, SMC3, STAG1, STAG2, RAD21
  Cohesin:PDS5:WAPAL = complex of PDS5, Cohesin Complex, FOE (WAPL)
PMID: 17113138, 17112726, 19696148
Leads to: step 2

Step 2: Cohesin binding to decondensed chromatin is facilitated by NIPBL:MAU2
Cohesin, in complex with WAPAL and PDS5 (PDS5A or PDS5B) binds decondensed chromatin in telophase (Kueng et al. 2006). This binding is facilitated by the NIPBL:MAU2 complex, also known as the 'cohesin loading complex'. NIPBL:MAU2 complex is associated with chromatin from telophase until prophase (Watrin et al. 2006) but seems to form a transient rather than stable complex with cohesin.
Inputs: 2 SCC2:SCC4 [nucleoplasm] + 2 Cohesin:PDS5:WAPAL [nucleoplasm] + Chromatin [chromosome]
Outputs: Cohesin:PDS5:WAPAL:NIPBL:MAU2:Chromatin [nucleoplasm]
Where:
  SCC2:SCC4 = complex of NIPBL, MAU2
  Chromatin = any of Sister Centromere, Sister Chromatid
  Cohesin:PDS5:WAPAL:NIPBL:MAU2:Chromatin = any of Cohesin:PDS5:WAPAL:NIPBL:MAU2:Centromere, Cohesin:PDS5:WAPAL:NIPBL:MAU2:Chromosomal Arm
  Cohesin:PDS5:WAPAL:NIPBL:MAU2:Centromere = complex of SCC2:SCC4, Sister Centromere, Cohesin:PDS5:WAPAL
  Cohesin:PDS5:WAPAL:NIPBL:MAU2:Chromosomal Arm = complex of SCC2:SCC4, Cohesin:PDS5:WAPAL, Sister Chromatid
PMID: 16682347, 17113138
Leads on, in another pathway, to: Acetylation of SMC3 subunit of chromosomal arm associated cohesin by ESCO1 or ESCO2 (in Establishment of Sister Chromatid Cohesion)

Genes (10): MAU2, NIPBL, PDS5A, PDS5B, RAD21, SMC1A, SMC3, STAG1, STAG2, WAPL